acetylcholine(in) = acetylcholine(out)
Rhea reaction RHEA:74663

Left side:
- acetylcholine (inside): CHEBI:15355; formula C7H16NO2, charge 1; SMILES CC(=O)OCC[N+](C)(C)C
Right side:
- acetylcholine (outside): CHEBI:15355; formula C7H16NO2, charge 1; SMILES CC(=O)OCC[N+](C)(C)C
Reaction SMILES (left to right): CC(=O)OCC[N+](C)(C)C>>CC(=O)OCC[N+](C)(C)C
Status: approved, transport across a membrane, chemically balanced.
Cross-references: MetaCyc ACH3-RXN

Enzymes curated in Swiss-Prot (23 proteins, 9 organisms):
- Homo sapiens (Human): SLC22A2, Solute carrier family 22 member 2 (O15244; experimental; PMID:15817714); SLC22A1, Solute carrier family 22 member 1 (O15245; experimental; PMID:15817714); VDAC1, Non-selective voltage-gated ion channel VDAC1 (P21796; by similarity); SLC22A4, Solute carrier family 22 member 4 (Q9H015; physiological direction left-to-right and right-to-left; experimental; PMID:22206629, PMID:22569296)
- Ovis aries (Sheep): VDAC1, Non-selective voltage-gated ion channel VDAC1 (A0A6P7EFR0; experimental; PMID:15254371)
- Rattus norvegicus (Rat): Slc22a1, Solute carrier family 22 member 1 (Q63089; experimental; PMID:15817714); Slc22a2, Solute carrier family 22 member 2 (Q9R0W2; experimental; PMID:15817714); Slc22a4, Solute carrier family 22 member 4 (Q9R141; by similarity); Vdac1, Non-selective voltage-gated ion channel VDAC1 (Q9Z2L0; by similarity)
- Bos taurus (Bovine): SLC22A1, Solute carrier family 22 member 1 (A7MBE0; by similarity); VDAC1, Non-selective voltage-gated ion channel VDAC1 (P45879; by similarity)
- Mus musculus (Mouse): Slc22a1, Solute carrier family 22 member 1 (O08966; by similarity); Slc22a2, Solute carrier family 22 member 2 (O70577; by similarity); Vdac1, Non-selective voltage-gated ion channel VDAC1 (Q60932; by similarity); Slc22a4, Solute carrier family 22 member 4 (Q9Z306; by similarity)
- Oryctolagus cuniculus (Rabbit): SLC22A1, Solute carrier family 22 member 1 (O77504; by similarity); SLC22A2, Solute carrier family 22 member 2 (Q8MJI6; by similarity); VDAC1, Non-selective voltage-gated ion channel VDAC1 (Q9TT15; by similarity)
- Papio anubis (Olive baboon): SLC22A4, Solute carrier family 22 member 4 (A9CB25; physiological direction left-to-right and right-to-left; by similarity)
- Pongo abelii (Sumatran orangutan) (Pongo pygmaeus abelii): SLC22A2, Solute carrier family 22 member 2 (Q5R5H7; by similarity)
- Sus scrofa (Pig): SLC22A2, Solute carrier family 22 member 2 (O02713; by similarity); SLC22A1, Solute carrier family 22 member 1 (Q863T6; by similarity); VDAC1, Non-selective voltage-gated ion channel VDAC1 (Q9MZ16; by similarity)

Literature: PMID:15817714
